CAI-1
KEGG compound C16640
Also called: Cholerae autoinducer-1

Properties:
- Formula: C13H26O2
- Exact mass: 214.1933
- Mol weight: 214.34

Pathways:
- Two-component system (map02020)
- Quorum sensing (map02024)
- Biofilm formation - Vibrio cholerae (map05111)

Cross-references:
- PubChem: 51090966
- NIKKAJI: J2.533.880D
